Ligand: BMP3
Organism: Homo sapiens
Protein name: Bone morphogenetic protein 3

Receptors in cell-cell communication lists:
- ACVR2B (Activin receptor type-2B): listed by CellTalkDB, Cellinker (via LIANA), ConnectomeDB2025, EMBRACE (via LIANA), LIANA consensus, NicheNet v1, NicheNet v2, OmniPath ligrecextra, Pavlicev 2017, Ramilowski 2015, connectomeDB2020, iTALK; secreted ligand; inferred from the human pair; literature supported; PMID 22074949, 17924656, 27252362
- ACVR2A (Activin receptor type-2A): listed by Baccin 2019 (via LIANA), Cellinker (via LIANA), ConnectomeDB2025, EMBRACE (via LIANA), NicheNet v1, NicheNet v2, OmniPath ligrecextra, Pavlicev 2017, Ramilowski 2015, iTALK; inferred from the human pair; putative; PMID 17924656, 27252362
- BMPR1A (Bone morphogenetic protein receptor type-1A): listed by CellTalkDB, Cellinker (via LIANA), EMBRACE (via LIANA), LIANA consensus, NicheNet v1, NicheNet v2, OmniPath ligrecextra, Pavlicev 2017, Ramilowski 2015, iTALK; putative; PMID 11263666, 15621726, 26511181
- BMPR1B (Bone morphogenetic protein receptor type-1B): listed by CellTalkDB, Cellinker (via LIANA), EMBRACE (via LIANA), LIANA consensus, NicheNet v1, NicheNet v2, OmniPath ligrecextra, Pavlicev 2017, Ramilowski 2015, iTALK; putative; PMID 11263666, 15621726, 13678778
- BMPR2 (Bone morphogenetic protein receptor type-2): listed by CellTalkDB, Cellinker (via LIANA), EMBRACE (via LIANA), LIANA consensus, NicheNet v1, NicheNet v2, OmniPath ligrecextra, Pavlicev 2017, Ramilowski 2015, iTALK; putative; PMID 11263666, 15621726, 27252362
- ACVR1 (Activin receptor type-1): listed by EMBRACE (via LIANA), NicheNet v1, NicheNet v2, OmniPath ligrecextra, Pavlicev 2017, Ramilowski 2015, iTALK; putative
- ACVR1B (Activin receptor type-1B): listed by Cellinker (via LIANA), NicheNet v2
- ACVR1B+ACVR2A: listed by CellPhoneDB (via LIANA), LIANA consensus
- BMP15 (Bone morphogenetic protein 15): listed by OmniPath ligrecextra; inhibition
- BMP2 (Bone morphogenetic protein 2): listed by OmniPath ligrecextra; inhibition
- BMP4 (Bone morphogenetic protein 4): listed by OmniPath ligrecextra; inhibition
- BMP5 (Bone morphogenetic protein 5): listed by OmniPath ligrecextra; inhibition
- BMP6 (Bone morphogenetic protein 6): listed by OmniPath ligrecextra; inhibition
- BMP7 (Bone morphogenetic protein 7): listed by OmniPath ligrecextra; inhibition
- BMP8A (Bone morphogenetic protein 8A): listed by OmniPath ligrecextra; inhibition
- BMP8B (Bone morphogenetic protein 8B): listed by OmniPath ligrecextra; inhibition
- GDF5 (Growth/differentiation factor 5): listed by OmniPath ligrecextra; inhibition
- GDF6 (Growth/differentiation factor 6): listed by OmniPath ligrecextra; inhibition
- GDF7 (Growth/differentiation factor 7): listed by OmniPath ligrecextra; inhibition